aceturic acid
Homo sapiens, Comparative Toxicogenomics Database, MeSH C006368

Effects on cell and tissue processes:
- [shuanghuang shengbai affects amino acid metabolic process] which affects the abundance of aceturic acid, in Lung, Cell Line, Tumor, Serum (PMID 36933457)
- [sodium arsenite affects amino acid metabolic process] which results in increased abundance of aceturic acid, in Hep G2 Cells (PMID 38734222)
